Reaction: CO2 (MNXM13) + catechol (MNXM731896) = H(+) (MNXM1) + 2,3-dihydroxybenzoate (MNXM455)
Mass and charge balanced.

The same reaction in each source database:
- KEGG: 2,3-Dihydroxybenzoate <=> Catechol + CO2
- MetaCyc: 2,3-dihydroxybenzoate + H+ => catechol + CO2
- Rhea: 2,3-dihydroxybenzoate + H(+) = catechol + CO2
- ModelSEED: H+ + 2,3-Dihydroxybenzoate = CO2 + Catechol
- VMH: 2,3-Dihydroxybenzoate => Carbon dioxide + Catechol

Names: 2,3-dihydroxybenzoate carboxy-lyase; 2,3-Dihydroxybenzoate carboxy-lyase; 2,3-dihydroxybenzoate carboxy-lyase (catechol-forming); R00821; o-pyrocatechuate decarboxylase
EC numbers: 4.1.1.46 (o-pyrocatechuate decarboxylase)
Source identifiers: KEGG R00821, MetaCyc O-PYROCATECHUATE-DECARBOXYLASE-RXN, Rhea 21492, ModelSEED rxn00592, VMH DHBCL
MetaNetX MNXR106705
